Pathway figure: Cell Toxicity and Autophagy in A549 Cells Treated With Surface‐Functionalized Graphene Derivatives
Paper: Cell Toxicity and Autophagy in A549 Cells Treated With Surface‐Functionalized Graphene Derivatives. Tae Yun Park, et al. J Appl Toxicol. 2025 Sep 09;46(3). PMC12861601, F8
Candidate Homo sapiens genes, from OCR of the figure and alias matching: MTOR, ULK1, ATG101, ATG13, ATG12, ATG14, ATG7, ATG10, ATG5, COMP

Caption: Schematic figure of the canonical pathway (a) and noncanonical pathway (b)
